Relations of Homo sapiens MIR181A1HG in Comparative Toxicogenomics Database, through Pathway Commons

MIR181A1HG is affected by aristolochic acid A [PMID 33212167]; cisplatin [PMID 27392435].